Caption: Schematics of early secretory pathway compartments during recombinant IgG overexpression. (a) Increased efficiency in protein synthesis, translocation, and oxidative protein folding, in conjunction with limited capacities at the ER exit sites, can lead to a progressive accumulation of export-ready IgG in the ER lumen. VTC: vesicular tubular cluster. ERGIC: ER-Golgi intermediate compartment. (b) Upon reaching a critical threshold concentration, IgG crystals can form in the ER. Accumulated IgGs support the rapid growth of intra-ER crystals. Crystalline body formation in turn alleviates the crowding in the ER. Newly folded IgG will have two competing fates once the crystalline body phenotype is initiated. The first path is to become part of the growing crystals. The second path is to be packaged into COP II vesicles to exit the ER. After crystalline body is induced, many attempts to increase protein synthesis may not directly translate into a higher protein secretion output due to the two competing pathways.
Paper: Aggregates, Crystals, Gels, and Amyloids: Intracellular and Extracellular Phenotypes at the Crossroads of Immunoglobulin Physicochemical Property and Cell Physiology. Haruki Hasegawa. Int J Cell Biol. 2013;2013:604867. PMC3603282, F3
Pathway figure: Schematics of early secretory pathway compartments during recombinant IgG overexpression
